DtxR regulon
Dorea formicigenerans ATCC 27755, RegPrecise 3

Biological process: Metal homeostasis
Effector: New effector
Regulator family: DtxR
Regulator locus tag: DORFOR_03078
Regulog: DtxR - Clostridia-3
Regulator type: Transcription factor
Regulation mode: repressor
Size: 3 genes in 1 operons
Method: comparative genomics reconstruction; positions are relative to the first gene's start codon

Regulated operons:
Operon COG1132-COG2274-dtxR
  Site: GGTTAGATTAAGCTAACC at -53 (score 6.4)
  COG1132 (DORFOR_03080): ABC-type multidrug transport system, ATPase and permease components
  COG2274 (DORFOR_03079): ABC-type bacteriocin/lantibiotic exporters, contain an N-terminal double-glycine peptidase domain
  dtxR (DORFOR_03078): Putative metal-dependent transcriptional regulator, DtxR family
